Organism: Rattus norvegicus
Source: miRTarBase
Content: experimentally tested microRNA to target interactions; genes are those of the organism named

Repressed targets with strong evidence (1):
- Hook3 (hook microtubule-tethering protein 3): Luciferase reporter assay, Western blotting, qRT-PCR, Flow cytometry; PMID 31436348

microRNA: rno-miR-496-5p
